# References for The Cyclic Peptide-Polymer Conjugate (CPPC) Family (TC 1.D.92)

Binfield, J.G., J.C. Brendel, N.R. Cameron, A.M. Eissa, and S. Perrier. (2018). Imaging Proton Transport in Giant Vesicles through Cyclic Peptide-Polymer Conjugate Nanotube Transmembrane Ion Channels. Macromol Rapid Commun. [Epub: Ahead of Print]